A drug

[Properties]
* Formula: C11H16O
* Exact mass: 164.1201
* Mol weight: 164.24

[Efficacy]
* Choleretic

The drug described above: Fenipentol (JAN/INN)
KEGG drug D01751

[Cross-references]
* CAS: 583-03-9
* PubChem: 7848814
* ChEBI: 31600
* LigandBox: D01751
* J-GLOBAL: J2.071K
